Text mining of the figure suggests these Homo sapiens genes: NEB, F3, RCL1, CD14

Caption: Major pathways of cancer immunotherapy of Ganoderma in immune cells. (A) GLPS induces NF-κB activation and p38 mitogen-activated protein kinase (MAPK) phosphorylation in DC. GLPS might activate T cells via inositol triphosphate/Ca2+ (IP3/Ca2+) and protein kinase C (PKC) pathways. (B) F3 induces the expression of Blimp-1mRNA through p38 MAPK pathway and mediates intracellular signal through NF-κB pathway in B cell. The water extract of G. lucidum activates NK cells by the mechanism of activating NKG2D/NCR receptors and MAPK signaling pathway. (C) The polysaccharide of G. atrum induced macrophage activation through MAPK (JNK, ERK1/2) and NF-κB signaling pathways.
Paper: Ganoderma: A Cancer Immunotherapy Review. Yu Cao, et al. Front Pharmacol. 2018;9:1217. PMC6209820, F5
Pathway figure: Major pathways of cancer immunotherapy of Ganoderma in immune cells
